Organism: Drosophila pseudoobscura pseudoobscura (Fruit fly)

Sub-pathway: alpha-D-glucosamine 6-phosphate from D-fructose 6-phosphate
Step 1 of 1: Glucosamine-6-phosphate deaminase, gene Gnpda, UniProt Q29NT9, EC 3.5.99.6
  alpha-D-glucosamine 6-phosphate + H2O = beta-D-fructose 6-phosphate + NH4(+) [RHEA:12172]
  Location: Cytoplasm
  Function: Catalyzes the reversible conversion of alpha-D-glucosamine 6-phosphate (GlcN-6P) into beta-D-fructose 6-phosphate (Fru-6P) and ammonium ion, a regulatory reaction step in de novo uridine diphosphate-N-acetyl-alpha-D-glucosamine (UDP-GlcNAc) biosynthesis via hexosamine pathway.
  Evidence for the pathway: by similarity

Pathway: UDP-N-acetyl-alpha-D-glucosamine biosynthesis (nucleotide-sugar biosynthesis) in Drosophila pseudoobscura pseudoobscura (Fruit fly).
